Curated chemical-gene interactions, Comparative Toxicogenomics Database
Organism: Homo sapiens

The compound binds to gene:
- TP53 (PMID 25510514)

Compound: triisopropyl phosphate (MeSH C011560)
